L-tryptophan degradation via pyruvate pathway in Symbiobacterium thermophilum (strain DSM 24528 / JCM 14929 / IAM 14863 / T)

Class: Amino-acid degradation

Sub-pathway: indole and pyruvate from L-tryptophan
Step 1 of 1: Tryptophanase 1, gene tnaA1 (STH441), UniProt P31014, EC 4.1.99.1
  L-tryptophan + H2O = indole + pyruvate + NH4(+) [RHEA:19553]
  Cofactors: pyridoxal 5'-phosphate
Step 1 of 1: Tryptophanase 2, gene tnaA2 (STH439), UniProt P31015, EC 4.1.99.1
  L-tryptophan + H2O = indole + pyruvate + NH4(+) [RHEA:19553]
  Cofactors: pyridoxal 5'-phosphate
